Curated chemical-gene interactions, Comparative Toxicogenomics Database (part 1 of 2)
Organism: Rattus norvegicus

The compound results in increased expression of protein:
- Bax, Mapk14, Mapk8 (PMID 16046226)
- Pparg (PMID 17372590)
- Sqstm1 (PMID 24833599)

The compound results in decreased phosphorylation of protein:
- Mapk8, Mapk9 (PMID 22085843)
- Bcl2 (PMID 24833599)
- Jun (PMID 17950587)
- Mapk14 (PMID 16046226)

The compound results in decreased expression of protein:
- Egfr, Pdgfrb (PMID 18332871)
- Akt1 (PMID 16046226)
- Rela (PMID 29426002)

The compound results in decreased expression of mRNA:
- Egfr, Pdgfrb (PMID 18332871)

The compound results in decreased activity of protein:
- Jun, Mapkapk2 (PMID 15196213)

The compound results in increased degradation of protein:
- Jun (PMID 12169099)

The compound results in increased expression of mRNA:
- Pparg (PMID 17372590)

The compound results in increased phosphorylation of protein:
- Tp53 (PMID 16046226)

Interactions in context:
- the compound inhibits the reaction [Particulate Matter results in increased expression of and results in increased activity of ABCB1 protein] (PMID 18474546)
- the compound inhibits the reaction [Vehicle Emissions results in increased expression of and results in increased activity of ABCB1 protein] (PMID 18474546)
- the compound inhibits the reaction [2-(1-carboxy-2-(3-(3,5-dichlorobenzyl)-3H-imidazol-4-yl)ethylamino)-4-methylpentanoic acid inhibits the reaction [ACE2 protein inhibits the reaction [Lipopolysaccharides results in increased expression of IL1B protein]]] (PMID 27302421)
- the compound inhibits the reaction [2-(1-carboxy-2-(3-(3,5-dichlorobenzyl)-3H-imidazol-4-yl)ethylamino)-4-methylpentanoic acid inhibits the reaction [ACE2 protein inhibits the reaction [Lipopolysaccharides results in increased expression of TNF protein]]] (PMID 27302421)
- the compound inhibits the reaction [7-Ala-angiotensin (1-7) inhibits the reaction [ACE2 protein inhibits the reaction [Lipopolysaccharides results in increased expression of IL1B protein]]] (PMID 27302421)
- the compound inhibits the reaction [7-Ala-angiotensin (1-7) inhibits the reaction [ACE2 protein inhibits the reaction [Lipopolysaccharides results in increased expression of TNF protein]]] (PMID 27302421)
- the compound inhibits the reaction [Streptozocin results in increased activity of ACHE protein] (PMID 20600246)
- the compound inhibits the reaction [cadmium acetate affects the localization of AIFM1 protein] (PMID 24577723, 25043952)
- the compound inhibits the reaction [Isoflurane results in increased cleavage of and affects the localization of AIFM1 protein] (PMID 29289695)
- the compound inhibits the reaction [Curcumin results in increased expression of AKR1B1 mRNA] (PMID 17640564)
- the compound inhibits the reaction [[cupric chloride binds to pyrrolidine dithiocarbamic acid] which results in increased expression of ATF4 mRNA] (PMID 20920558)
- the compound inhibits the reaction [bakuchiol affects the localization of BAX protein] (PMID 17292878)
- the compound inhibits the reaction [cadmium acetate results in increased expression of BAX protein] (PMID 24577723, 25043952)
- the compound inhibits the reaction [IL1B protein results in increased expression of BAX protein] (PMID 35172196)
- the compound inhibits the reaction [Isoflurane results in increased expression of BAX protein] (PMID 29289695)
- the compound inhibits the reaction [sodium arsenite results in increased expression of BAX protein] (PMID 14514659)
- the compound inhibits the reaction [Acetaminophen results in increased expression of BCL2 protein modified form] (PMID 20166895)
- the compound inhibits the reaction [cadmium acetate results in decreased expression of BCL2 protein] (PMID 24577723, 25043952)
- the compound inhibits the reaction [[cupric chloride binds to pyrrolidine dithiocarbamic acid] which results in decreased expression of BCL2 mRNA] (PMID 20920558)
- the compound inhibits the reaction [[cupric chloride binds to pyrrolidine dithiocarbamic acid] which results in decreased expression of BCL2 protein] (PMID 20920558)
- the compound inhibits the reaction [IL1B protein results in decreased expression of BCL2 protein] (PMID 35172196)
- the compound results in increased phosphorylation of and results in decreased activity of BCL2 protein (PMID 19428505)
- the compound inhibits the reaction [Acetaminophen results in increased expression of BCL2L1 protein modified form] (PMID 20166895)
- the compound inhibits the reaction [Colistin results in increased expression of BECN1 protein] (PMID 28842171)
- the compound inhibits the reaction [decamethrin results in increased expression of BECN1 protein] (PMID 26588882)
- [the compound co-treated with SB 203580 co-treated with 2-(2-amino-3-methoxyphenyl)-4H-1-benzopyran-4-one] inhibits the reaction [Quercetin results in increased expression of BGLAP protein] (PMID 26136938)
- the compound inhibits the reaction [Quercetin results in increased expression of BGLAP protein] (PMID 26136938)
- the compound inhibits the reaction [Cadmium Chloride results in increased phosphorylation of CAMK2A protein] (PMID 21933187)
- the compound inhibits the reaction [Isoflurane results in increased expression of CAPN1 protein] (PMID 29289695)
- the compound inhibits the reaction [Isoflurane results in increased expression of CAPN2 protein] (PMID 29289695)
- the compound inhibits the reaction [1-Methyl-4-phenylpyridinium results in increased cleavage of CASP12 protein] (PMID 24140863)
- the compound inhibits the reaction [4-methyl-2,4-bis(4-hydroxyphenyl)pent-1-ene results in increased cleavage of CASP3 protein] (PMID 33922211)
- the compound inhibits the reaction [Arsenic Trioxide results in increased expression of CASP3 protein] (PMID 28391263)
- the compound inhibits the reaction [bakuchiol results in increased activity of and results in increased cleavage of CASP3 protein] (PMID 17292878)
- the compound inhibits the reaction [cadmium acetate results in increased cleavage of CASP3 protein] (PMID 24577723, 25043952)
- the compound inhibits the reaction [Cadmium Chloride results in increased cleavage of and results in increased activity of CASP3 protein] (PMID 18703135)
- the compound inhibits the reaction [Cadmium Chloride results in increased cleavage of CASP3 protein] (PMID 23405080, 24111524)
- the compound inhibits the reaction [Carmustine results in increased activity of and results in increased cleavage of CASP3 protein] (PMID 21600974)
- the compound inhibits the reaction [[cupric chloride binds to pyrrolidine dithiocarbamic acid] which results in increased cleavage of CASP3 protein] (PMID 20920558)
- the compound inhibits the reaction [decamethrin results in increased cleavage of CASP3 protein] (PMID 26588882)
- the compound inhibits the reaction [Doxorubicin results in increased expression of CASP3 protein] (PMID 30928397)
- the compound inhibits the reaction [[IFNG protein co-treated with IL1B protein] results in increased activity of CASP3 protein] (PMID 21295052)
- the compound inhibits the reaction [IL1B protein results in increased cleavage of CASP3 protein] (PMID 35172196)
- the compound inhibits the reaction [Isoflurane results in increased expression of CASP3 protein modified form] (PMID 29289695)
- the compound inhibits the reaction [[manganese chloride results in increased abundance of Manganese] which results in increased cleavage of CASP3 protein] (PMID 32574669)
- the compound inhibits the reaction [manganese chloride results in increased cleavage of CASP3 protein] (PMID 16787641)
- the compound inhibits the reaction [manganese chloride results in increased expression of CASP3 protein] (PMID 16787641)
- the compound inhibits the reaction [Manganese results in increased cleavage of CASP3 protein] (PMID 16787641)
- the compound inhibits the reaction [Manganese results in increased expression of CASP3 protein] (PMID 16787641)
- the compound inhibits the reaction [nickel chloride results in increased activity of CASP3 protein] (PMID 21843586)
- the compound inhibits the reaction [Palmitic Acid results in increased expression of CASP3 mRNA] (PMID 30259999)
- the compound inhibits the reaction [Palmitic Acid results in increased expression of CASP3 protein] (PMID 30259999)
- the compound inhibits the reaction [satratoxin H results in increased cleavage of CASP3 protein] (PMID 22863859)
- the compound inhibits the reaction [Thrombin results in increased expression of and results in increased activity of CASP3 protein] (PMID 27841083)
- the compound inhibits the reaction [Vitamin K 3 results in increased cleavage of CASP3 protein] (PMID 16310883)
- the compound promotes the reaction [celastrol inhibits the reaction [Cadmium Chloride results in increased cleavage of CASP3 protein]] (PMID 24111524)
- the compound inhibits the reaction [Vitamin K 3 results in increased activity of CASP6 protein] (PMID 16310883)
- the compound inhibits the reaction [Vitamin K 3 results in increased cleavage of CASP6 protein] (PMID 16310883)
- the compound inhibits the reaction [4-methyl-2,4-bis(4-hydroxyphenyl)pent-1-ene results in increased cleavage of CASP7 protein] (PMID 33922211)
- the compound inhibits the reaction [Cadmium Chloride results in increased cleavage of CASP7 protein] (PMID 23405080)
- the compound inhibits the reaction [[cupric chloride binds to pyrrolidine dithiocarbamic acid] which results in increased cleavage of CASP7 protein] (PMID 20920558)
- the compound inhibits the reaction [nickel chloride results in increased activity of CASP7 protein] (PMID 21843586)
- the compound inhibits the reaction [[cupric chloride binds to pyrrolidine dithiocarbamic acid] which results in increased cleavage of CASP9 protein] (PMID 20920558)
- the compound inhibits the reaction [nickel chloride results in increased activity of CASP9 protein] (PMID 21843586)
- the compound inhibits the reaction [Vitamin K 3 results in increased cleavage of CASP9 protein] (PMID 16310883)
- the compound inhibits the reaction [diphenylarsinic acid results in increased secretion of CCL2 protein] (PMID 28087833)
- the compound inhibits the reaction [[sodium arsenite co-treated with lead acetate co-treated with Cadmium Chloride] results in increased phosphorylation of CDK5 protein] (PMID 24481447)
- the compound inhibits the reaction [Troglitazone results in increased phosphorylation of CDK5 protein] (PMID 24481447)
- the compound promotes the reaction [Diethylnitrosamine results in increased expression of CDKN1A protein] (PMID 19418558)
- the compound inhibits the reaction [sodium arsenite results in increased phosphorylation of CHUK protein] (PMID 19616567)
- the compound inhibits the reaction [Sodium Chloride results in increased expression of CLDN4 mRNA] (PMID 23816505)
- the compound inhibits the reaction [Sodium Chloride results in increased expression of CLDN4 protein] (PMID 23816505)
- the compound inhibits the reaction [Lipopolysaccharides results in increased expression of and results in increased phosphorylation of CPEB1 protein] (PMID 21620800)
- the compound inhibits the reaction [Lipopolysaccharides results in increased expression of CPEB1 mRNA] (PMID 21620800)
- the compound inhibits the reaction [[Antimony Potassium Tartrate results in increased abundance of Antimony] which results in increased phosphorylation of CREB1 protein] (PMID 32920012)
- the compound inhibits the reaction [diphenylarsinic acid results in increased phosphorylation of CREB1 protein] (PMID 28087833)
- the compound inhibits the reaction [diphenylarsinic acid results in increased secretion of CXCL1 protein] (PMID 28087833)
- the compound inhibits the reaction [cypermethrin results in increased expression of CXCL16 protein] (PMID 35512476)
- the compound inhibits the reaction [Glucose results in increased expression of CYBA protein] (PMID 22245600)
- the compound inhibits the reaction [nickel sulfate results in decreased expression of CYP11A1 mRNA] (PMID 29567110)
- the compound inhibits the reaction [nickel sulfate results in decreased expression of CYP11A1 protein] (PMID 29567110)
- the compound inhibits the reaction [nickel sulfate results in decreased expression of CYP17A1 mRNA] (PMID 29567110)
- the compound inhibits the reaction [nickel sulfate results in decreased expression of CYP17A1 protein] (PMID 29567110)
- the compound inhibits the reaction [bisphenol A results in increased expression of and results in increased activity of CYP19A1 protein] (PMID 20096755)
- the compound inhibits the reaction [4-methyl-2,4-bis(4-hydroxyphenyl)pent-1-ene results in increased expression of DDIT3 protein] (PMID 33922211)
- the compound inhibits the reaction [Cadmium Chloride results in increased expression of DDIT3 protein] (PMID 31348969)
- the compound inhibits the reaction [[cupric chloride binds to pyrrolidine dithiocarbamic acid] which results in increased expression of DDIT3 mRNA] (PMID 20920558)
- [the compound co-treated with cypermethrin] results in decreased expression of DNMT3A protein (PMID 34794910)
- [the compound co-treated with cypermethrin] results in decreased expression of DNMT3B protein (PMID 34794910)
- the compound inhibits the reaction [Particulate Matter results in increased expression of EDNRA mRNA] (PMID 20561571)
- the compound inhibits the reaction [Particulate Matter results in increased expression of EDNRA protein] (PMID 20561571)
- the compound inhibits the reaction [Dimethyl Sulfoxide results in increased expression of EDNRB mRNA] (PMID 20561571)
- the compound inhibits the reaction [Dimethyl Sulfoxide results in increased expression of EDNRB protein] (PMID 20561571)
- the compound inhibits the reaction [Particulate Matter results in increased expression of EDNRB mRNA] (PMID 20561571)
- the compound inhibits the reaction [Particulate Matter results in increased expression of EDNRB protein] (PMID 20561571, 26496744)
- the compound inhibits the reaction [Smoke analog results in increased expression of EDNRB protein] (PMID 20716444)
- the compound inhibits the reaction [[manganese chloride results in increased abundance of Manganese] which results in increased cleavage of EIF2AK2 protein] (PMID 32574669)
- the compound inhibits the reaction [cadmium acetate affects the localization of ENDOG protein] (PMID 24577723)
- the compound inhibits the reaction [FGF1 protein results in increased expression of SPP1 mRNA] (PMID 15121739)
- the compound inhibits the reaction [diphenylarsinic acid results in increased secretion of FGF2 protein] (PMID 28087833)
- the compound inhibits the reaction [diphenylarsinic acid results in increased expression of and results in increased phosphorylation of FOS protein] (PMID 28087833)
- the compound inhibits the reaction [Patulin results in increased expression of FOS protein] (PMID 34896196)
- the compound inhibits the reaction [FSHB protein results in increased abundance of Estradiol] (PMID 22067323)
- the compound inhibits the reaction [FSHB protein results in increased abundance of Progesterone] (PMID 22067323)
- the compound inhibits the reaction [deoxynivalenol results in decreased expression of GH1 mRNA] (PMID 26141394)
- the compound inhibits the reaction [deoxynivalenol results in decreased expression of GH1 protein] (PMID 26141394)
- the compound inhibits the reaction [9,10-Dimethyl-1,2-benzanthracene results in decreased expression of GJA1 protein] (PMID 36863560)
- the compound inhibits the reaction [Amphetamine results in increased expression of GJA1 protein] (PMID 15194466)
- the compound inhibits the reaction [Indican results in decreased expression of and affects the localization of GJA1 protein] (PMID 32045570)
- the compound inhibits the reaction [Indican results in decreased expression of GJA1 mRNA] (PMID 32045570)
- the compound inhibits the reaction [Acetaminophen results in increased expression of GPT protein] (PMID 20166895)
- the compound inhibits the reaction [Acrylamide results in increased expression of HMOX1 mRNA] (PMID 29426002)
- the compound inhibits the reaction [aureusidin results in increased expression of HMOX1 protein] (PMID 31790703)
- the compound inhibits the reaction [diphenylarsinic acid results in increased expression of HMOX1 protein] (PMID 28087833)
- the compound inhibits the reaction [Nitroprusside results in increased expression of HMOX1 protein] (PMID 16439612)
- the compound inhibits the reaction [Quercetin results in increased expression of HMOX1 mRNA] (PMID 22056766)
- the compound inhibits the reaction [sodium arsenite results in increased expression of HMOX1 mRNA] (PMID 12637567)
- the compound inhibits the reaction [IL1B protein results in increased expression of HRK mRNA] (PMID 35172196)
- the compound inhibits the reaction [IL1B protein results in increased expression of HRK protein] (PMID 35172196)
- the compound inhibits the reaction [nickel sulfate results in decreased expression of HSD17B3 mRNA] (PMID 29567110)
- the compound inhibits the reaction [[cupric chloride binds to pyrrolidine dithiocarbamic acid] which results in increased expression of HSP90B1 mRNA] (PMID 20920558)
- the compound inhibits the reaction [diphenylarsinic acid results in increased expression of HSPA1A protein] (PMID 28087833)
- the compound inhibits the reaction [4-methyl-2,4-bis(4-hydroxyphenyl)pent-1-ene results in increased expression of HSPA5 protein] (PMID 33922211)
- the compound inhibits the reaction [[cupric chloride binds to pyrrolidine dithiocarbamic acid] which results in increased expression of HSPA5 mRNA] (PMID 20920558)
- [the compound co-treated with Manganese] inhibits the reaction [[Lipopolysaccharides co-treated with IFNG protein] results in increased abundance of Nitric Oxide] (PMID 16488514)
- the compound inhibits the reaction [[IFNG protein co-treated with IL1B protein] results in increased localization of RELA protein] (PMID 21295052)
- the compound inhibits the reaction [[Iodine co-treated with Dibutyl Phthalate] results in increased expression of IFNG protein] (PMID 29385629)
- the compound inhibits the reaction [[Lipopolysaccharides co-treated with IFNG protein] results in increased abundance of Nitric Oxide] (PMID 16488514)
- the compound inhibits the reaction [Manganese promotes the reaction [[Lipopolysaccharides co-treated with IFNG protein] results in increased expression of NOS2 mRNA]] (PMID 16488514)
- the compound inhibits the reaction [Manganese promotes the reaction [[Lipopolysaccharides co-treated with IFNG protein] results in increased expression of TNF protein]] (PMID 16488514)
- the compound results in decreased susceptibility to [IFNG protein co-treated with Lipopolysaccharides] (PMID 16307444)
- the compound inhibits the reaction [sodium arsenite results in increased phosphorylation of IKBKB protein] (PMID 19616567)
- the compound inhibits the reaction [[Iodine co-treated with Dibutyl Phthalate] results in increased expression of IL17A protein] (PMID 29385629)
- the compound inhibits the reaction [Soot results in increased secretion of IL1A protein] (PMID 19782127)
- the compound inhibits the reaction [Arsenic Trioxide results in increased expression of and results in increased secretion of IL1B protein] (PMID 27174766)
- the compound inhibits the reaction [IL1B protein results in increased phosphorylation of JUN protein] (PMID 35172196)
- the compound inhibits the reaction [IL1B protein results in increased phosphorylation of MAPK8 protein] (PMID 35172196)
- the compound inhibits the reaction [lead acetate results in increased expression of IL1B protein] (PMID 22728154)
- the compound inhibits the reaction [Particulate Matter results in increased expression of IL1B mRNA] (PMID 31199065)
- the compound inhibits the reaction [Soot results in increased secretion of IL1B protein] (PMID 19782127)
- the compound inhibits the reaction [dinitrophenyl-bovine serum albumin results in increased expression of IL4 mRNA] (PMID 26003274)
- the compound inhibits the reaction [dinitrophenyl-bovine serum albumin results in increased expression of IL4 protein] (PMID 26003274)
- [the compound co-treated with Acrylamide] results in decreased expression of IL6 mRNA (PMID 29426002)
- the compound inhibits the reaction [diphenylarsinic acid results in increased secretion of IL6 protein] (PMID 28087833)
- the compound inhibits the reaction [[Iodine co-treated with Dibutyl Phthalate] results in increased expression of IL6 protein] (PMID 29385629)
- the compound inhibits the reaction [lead acetate results in increased expression of IL6 protein] (PMID 22728154)
- the compound inhibits the reaction [Palmitic Acid results in increased expression of IL6 mRNA] (PMID 30259999)
- the compound inhibits the reaction [Paraquat results in increased expression of and results in increased secretion of IL6 protein] (PMID 28474156)
- the compound inhibits the reaction [Paraquat results in increased expression of IL6 mRNA] (PMID 28474156)
- the compound inhibits the reaction [Soot results in increased secretion of IL6 protein] (PMID 19782127)
- the compound inhibits the reaction [Paroxetine affects the reaction [INS protein affects the phosphorylation of IRS1 protein]] (PMID 17728140)
- the compound inhibits the reaction [oleoylethanolamide affects the phosphorylation of and affects the activity of INSR protein] (PMID 19345745)
- [cypermethrin co-treated with the compound] results in decreased phosphorylation of JUN protein (PMID 34794910)
- the compound inhibits the reaction [4-hydroxy-2-nonenal results in increased phosphorylation of JUN protein] (PMID 16337876)
- the compound inhibits the reaction [Acrolein results in increased phosphorylation of JUN protein] (PMID 16337876)
- the compound inhibits the reaction [Amphetamine results in increased phosphorylation of JUN protein] (PMID 15194466)
- the compound inhibits the reaction [Cadmium Chloride results in increased expression of and results in increased phosphorylation of JUN protein] (PMID 24111524)
- the compound inhibits the reaction [Cadmium Chloride results in increased expression of JUN mRNA] (PMID 15252869)
- the compound inhibits the reaction [Cadmium Chloride results in increased phosphorylation of JUN protein] (PMID 18021293)
- the compound inhibits the reaction [cypermethrin results in increased phosphorylation of JUN protein] (PMID 35512476)
- the compound inhibits the reaction [Diethylnitrosamine results in increased phosphorylation of JUN protein] (PMID 19418558)
- the compound inhibits the reaction [diphenylarsinic acid results in increased phosphorylation of JUN protein] (PMID 28087833)
- the compound inhibits the reaction [Indolinone A results in increased phosphorylation of JUN protein] (PMID 15838870)
- the compound inhibits the reaction [manganese chloride results in increased phosphorylation of JUN protein] (PMID 15342272)
- the compound inhibits the reaction [Norepinephrine results in increased phosphorylation of JUN protein] (PMID 19225867)

Compound: pyrazolanthrone (MeSH C432165)
